DNA 5-methylcytosine (cpd12223) in ModelSEED biochemistry

formula C20H28N3O17P3R2, charge -4, mass 678.0

Synonyms: 5-Methylcytosine (in DNA); DNA containing 5-methylcytosine

KEGG C02967; BiGG dna5mtc

Formed in:
- S-Adenosyl-L-methionine + DNA <=> S-Adenosyl-homocysteine + DNA 5-methylcytosine (rxn05821, EC 2.1.1.37)
- S-Adenosyl-L-methionine + DNA cytosine <=> S-Adenosyl-homocysteine + H+ + DNA 5-methylcytosine (rxn06799, EC 2.1.1.37)